# alpha-N-acetylneuraminate alpha-2,8-sialyltransferase (sialyltransferase 8A)
KEGG ortholog K03371
Symbol: ST8SIA1
EC: 2.4.3.8

## Reactions catalysed
* CMP-N-acetylneuraminate + GM3 <=> CMP + GD3 (R05940)
* CMP-N-acetylneuraminate + GD3 <=> CMP + GT3 (R05947)
* CMP-N-acetylneuraminate + Sialyl-3-paragloboside <=> CMP + 3',8'-LD1 (R06032)
* Monosialylgalactosylgloboside + CMP-N-acetylneuraminate <=> V3(NeuAc)2-Gb5Cer + CMP (R13175)

## Pathways
* Glycosphingolipid biosynthesis - lacto and neolacto series (map00601)
* Glycosphingolipid biosynthesis - globo and isoglobo series (map00603)
* Glycosphingolipid biosynthesis - ganglio series (map00604)
* Metabolic pathways (map01100)

## Modules
* Glycosphingolipid biosynthesis, ganglio series, LacCer => GT3 (M00069)

## Functional classification
* KEGG Orthology (KO) > Brite Hierarchies > Protein families: metabolism > Glycosyltransferases
* Enzymes > 2. Transferases > 2.4  Glycosyltransferases > 2.4.3  Sialyltransferases > 2.4.3.8  alpha-N-acetylneuraminate alpha-2,8-sialyltransferase
* Glycosyltransferases > Terminal extension > Sialyltransferase
* Glycosyltransferase reactions [br08203.html] > Sialyltransferase reactions

## Genes in model organisms
* Homo sapiens (human): ST8SIA1
* Mus musculus (house mouse): St8sia1
* Rattus norvegicus (rat): St8sia1
* Danio rerio (zebrafish): st8sia1

## Cross-references
* GO: 0003828
* CAZy: GT29

## References
* Nara K et al. Expression cloning of a CMP-NeuAc:NeuAc alpha 2-3Gal beta 1-4Glc beta 1-1'Cer alpha 2,8-sialyltransferase (GD3 synthase) from human melanoma cells. Proc Natl Acad Sci U S A 91:7952-6 (1994) PMID:8058740
